A biosynthetic gene cluster
Organism: Rhodococcus erythropolis (NCBI taxon 1833)
Biosynthetic class: NRPS, Type I
Locus: LQWU01000088.1, positions 166522-189047
Annotation: completeness unknown, quality questionable.

Genes, in cluster order
- AWH04_05460 (RGP42805.1; 482 aa, + strand): MFS transporter. predicted role: transport
- AWH04_05465 (RGP42806.1; 281 aa, - strand): phage tail protein. predicted role: other
- AWH04_05470 (RGP42807.1; 433 aa, - strand): MFS transporter. predicted role: transport
- AWH04_05475 (RGP42914.1; 337 aa, - strand): iron siderophore-binding protein. predicted role: transport
- AWH04_05480 (RGP42808.1; 4161 aa, - strand): non-ribosomal peptide synthetase. predicted role: biosynthetic; domain order Condensation_Starter - AMP-binding - PCP - Epimerization - TIGR01720 - Condensation_DCL - PCP - AMP-binding - Condensation_DCL - AMP-binding - PCP - Thioesterase
- AWH04_05485 (RGP42809.1; 150 aa, - strand): flavodoxin
- AWH04_05490 (RGP42810.1; 215 aa, - strand): 2,3-dihydro-2,3-dihydroxybenzoate synthetase. predicted role: biosynthetic, additional
- entE (AWH04_05495, RGP42811.1; 554 aa, - strand): 2,3-dihydroxybenzoate-AMP ligase. predicted role: biosynthetic, additional; domain order AMP-binding
- AWH04_05500 (RGP42812.1; 266 aa, - strand): 2,3-dihydro-2,3-dihydroxybenzoate dehydrogenase. predicted role: biosynthetic; domain order PKS_KR
- AWH04_05505 (RGP42813.1; 76 aa, - strand): isochorismatase. predicted role: biosynthetic, additional; domain order PP-binding
- AWH04_05510 (RGP42915.1; 374 aa, + strand): hypothetical protein. predicted role: biosynthetic; domains EntC

References: PMID 33466508, doi:10.1023/a:1016633529461, doi:10.1021/np4006579

This cluster makes Heterobactin B, Heterobactin S2, Heterobactin A, Heterobactin S1 (MIBiG BGC0002696).

Compounds
- Heterobactin B: C19H27N5O7, 437.1910 Da; SMILES C1C[C@@H](C(=O)N(C1)O)NC(=O)CNC(=O)[C@@H](CCCNC(=O)C2=C(C(=CC=C2)O)O)N; structure evidence: NMR [doi:10.1023/a:1016633529461]; Mass spectrometry [doi:10.1023/a:1016633529461]; database ids pubchem:53261294
- Heterobactin S2: C27H33N7O13S, 695.1857 Da; SMILES ON(CCC[C@@H]1NC(CNC([C@H](NC(C2=CC=CC(O)=C2O)=O)CCCN/C(N)=N/C(C3=C(O)C(O)=C(S(=O)(O)=O)C=C3)=O)=O)=O)C1=O; structure evidence: NMR [doi:10.1021/np4006579]; Mass spectrometry [doi:10.1021/np4006579]
- Heterobactin A: C27H33N7O10, 615.2289 Da; SMILES ON(CCC[C@@H]1NC(CNC([C@H](NC(C2=CC=CC(O)=C2O)=O)CCCN/C(N)=N/C(C3=C(O)C(O)=CC=C3)=O)=O)=O)C1=O; structure evidence: NMR [doi:10.1021/np4006579]; Mass spectrometry [doi:10.1021/np4006579]
- Heterobactin S1: C27H33N7O13S, 695.1857 Da; SMILES ON(CCC[C@@H]1NC(CNC([C@H](NC(C2=CC=C(S(=O)(O)=O)C(O)=C2O)=O)CCCN/C(N)=N/C(C3=C(O)C(O)=CC=C3)=O)=O)=O)C1=O; structure evidence: Mass spectrometry [doi:10.1021/np4006579]